The γ-Secretase (γ-Secretase) Family (TC 9.B.47)

Transporter Classification Database family. Class 9: Incompletely Characterized Transport Systems; subclass 9.B: Putative transport proteins.

γ-secretase is an unusual membrane-embedded protease, which cleaves the transmembrane domains (TMDs) of type I membrane proteins, including amyloid-beta precursor protein and Notch receptor. A hydrophilic pore is formed by TMD6 and TMD7 of presenilin 1 (PS1), the catalytic subunit of γ-secretase. TMD8, TMD9 and the C-terminus of PS1, which encompass the conserved PAL motif and the hydrophobic C-terminal tip, are critical for the catalytic activity and the formation of the γ-secretase complex. The amino acid residues around the PAL motif and the extracellular/luminal portion of TMD9 are highly water accessible and located in proximity to the catalytic pore (Sato et al., 2008). Furthermore, the region starting from the luminal end of TMD9 toward the C terminus forms an amphipathic alpha-helix-like structure that extends along the interface between the membrane and the extracellular milieu. Competition analysis using γ-secretase inhibitors revealed that the TMD9 is involved in the initial binding of substrates. TMD9 for the catalytic pore allowing substrate entry, crucial for intramembrane proteolysis by γ-secretase, Aph-1C which shows sequence similarity with most of putative ABC membrane protein of Thermobifida fusca (Q47P80). This is the NCBI Anterior Pharynx defective (Aph-1) family.

γ-Secretase consists of Presenilin (PS) and three indispensable subunits: Nicastrin, Aph-1 and Pen-2. PS forms a hydrophilic catalytic pore structure within the lipid bilayer. Takeo et al. (2012) showed that the hydrophilic pore with an open conformation is formed by PS within an immature γ-secretase complex. The binding of the subunits induces close proximity between transmembrane domains facing the catalytic pore.